Relations of Saccharomyces cerevisiae Phosphatidylserine in KEGG, through Pathway Commons
Pathway Commons derived these pairs by rule from the database's reactions. Any PMIDs belong to those reactions, and may not test the pair.

Phosphatidylserine is produced from 1-acyl-sn-glycero-3-phosphoserine [PMID 18287005, 18458083, 18772128]; acyl-CoA [PMID 18287005, 18458083, 18772128].